DNM1L
Type: protein
Organism: Homo sapiens
Identifier: O00429
Protein name: Dynamin-1-like protein

Targets:
1. DNM1L up-regulates Mitochondrial_fission (phenotype) (indirect). PMID 25486875, PMID 31063459, PMID 17301055
2. DNM1L up-regulates the activity of ARP2/3 (complex) by binding. PMID 31063459